One subsystem of Curated model of A. baumannii AYE (BioModels MODEL2406250007), a genome-scale metabolic model of Acinetobacter baumannii AYE: 1 reaction and 4 genes.

- Choline [extracellular space] + H+ [extracellular space] -> Choline [cytosol] + H+ [cytosol]. Choline transport via proton symport, encoded by ABAYE_RS14755 or ABAYE_RS14280 or ABAYE_RS14285 or ABAYE_RS01470.

Subsystem: CHOLINE transport